MNXR148548: S-(2-hydroxyacyl)glutathione hydrolase

Reaction: glutathione (MNXM490899) + Aliphatic hydroxy acid (MNXM728354) = an S-(2-hydroxyacyl)glutathione (MNXM97270) + H2O (WATER)
Not balanced or not checked.
Compounds:
- glutathione (MNXM490899; chebi:57925), C10H16N3O6S, charge -1, SMILES [NH3+][C@@H](CCC(=O)N[C@@H](CS)C(=O)NCC(=O)[O-])C(=O)[O-]
- Aliphatic hydroxy acid (MNXM728354; chebi:2573), C2H3O3*, charge 0, SMILES [*]C(O)C(=O)O
- an S-(2-hydroxyacyl)glutathione (MNXM97270; chebi:71261), C12H17N3O8S*, charge -1, SMILES [*]C(O)C(=O)SC[C@H](NC(=O)CC[C@H]([NH3+])C(=O)[O-])C(=O)NCC(=O)[O-]
- H2O (WATER; mnx:WATER), H2O, charge 0, SMILES [H]O[H]
EC numbers: 3.1.2.6 (hydroxyacylglutathione hydrolase)

The same reaction in each source database:
- KEGG R04090 (S-(2-hydroxyacyl)glutathione hydrolase): S-(2-Hydroxyacyl)glutathione + H2O <=> Glutathione + 2-Hydroxy carboxylate
- MetaCyc RXN-7919: S-(2-hydroxyacyl)glutathione + H2O => glutathione + a 2-hydroxy carboxylate + H+
